# Rex regulon

Organism: Staphylococcus carnosus subsp. carnosus TM300
Source: RegPrecise 3
Regulator type: Transcription factor
Regulation mode: repressor
Size: 14 genes in 7 operons
Method: comparative genomics reconstruction; positions are relative to the first gene's start codon

Regulated operons:
Operon pflB-pflA
  Site: AAGTGATTTTTTTCACAA at -93 (score 5.3)
  pflB (Sca_2017): Pyruvate formate-lyase (EC 2.3.1.54)
  pflA (Sca_2016): Pyruvate formate-lyase activating enzyme (EC 1.97.1.4)
Operon nirR-sirA-nasD-nasE-nasF
  Site: TTGTGAATACATTCACAT at -64 (score 5.7)
  nirR (Sca_1899): Sirohydrochlorin ferrochelatase (EC 4.99.1.4)
  sirA (Sca_1898): syroheme synthase
  nasD (Sca_1897): Nitrite reductase [NAD(P)H] large subunit (EC 1.7.1.4)
  nasE (Sca_1896): Nitrite reductase [NAD(P)H] small subunit (EC 1.7.1.4)
  nasF (Sca_1895): Uroporphyrinogen-III methyltransferase (EC 2.1.1.107)
Operon nirC
  Site: TTGTGAAAGTATTCACAA at -75 (score 5.9)
  nirC (Sca_1814): Formate/nitrite family of transporters
Operon ldh
  Site: ATGTGAAATAAATCATAT at -55 (score 5.5)
  ldh (Sca_1369): L-lactate dehydrogenase (EC:1.1.1.27)
Operon lctP
  Site: ATGTGAATTAATTCACAT at -85 (score 5.9)
  lctP (Sca_1867): L-lactate permease
Operon ddh
  Site: TTGTGAATATATTCACAT at -81 (score 6)
  ddh (Sca_2121): D-lactate dehydrogenase (EC 1.1.1.28)
Operon arcA-arcD-arcR
  Site: ATGTGATTTTAATCACAT at -74 (score 5.5)
  arcA (Sca_2085): Arginine deiminase (EC 3.5.3.6)
  arcD (Sca_2084): Arginine/ornithine antiporter ArcD
  arcR (Sca_2083): Transcriptional regulator ArcR essential for anaerobic expression of the ADI pathway, Crp/Fnr family

Biological process: Energy metabolism
Effector: NADH
Regulator family: Rex
Regulator locus tag: Sca_1553
Regulog: Rex - Staphylococcaceae
